ugt1a4 (ZFIN:ZDB-GENE-080227-3)
GO-CAM causal activity model. Organism: Danio rerio.

Annotated activities:
- ugt1a4 has glucuronosyltransferase activity [PMID 24728488]